MNXR197099: reaction in the MetaNetX namespace

Reaction: citral (MNXM1368413) + O2 (MNXM735438) + H2O (WATER) = 3,7-dimethylocta-2,6-dienoate (MNXM1370331) + H(+) (MNXM1) + H2O2 (MNXM732620)
Mass and charge balanced.

The same reaction in each source database:
- Rhea 58980: citral + O2 + H2O = 3,7-dimethylocta-2,6-dienoate + H2O2 + H(+)
